Ortholog: lactose/L-arabinose transport system permease protein
KEGG ortholog K10190
Symbol: lacG, araQ

Pathways:
ABC transporters (map02010)

Functional classification:
KEGG Orthology (KO) > Brite Hierarchies > Protein families: signaling and cellular processes > Transporters
Transporters > ABC transporters, prokaryotic type > Saccharide, polyol, and lipid transporters > Lactose/L-arabinose transporter

Cross-references:
COG: COG0395
TC: 3.A.1.1.4

References:
Schneider E. ABC transporters catalyzing carbohydrate uptake. Res Microbiol 152:303-10 (2001) doi:10.1016/S0923-2508(01)01201-3
Greenwood JA et al. Binding-protein-dependent lactose transport in Agrobacterium radiobacter. J Bacteriol 172:1703-10 (1990) PMID:2318800
